1-(9Z-octadecenoyl)-2-hexadecanoyl-sn-glycero-3-phosphoethanolamine (cpd41076) in ModelSEED biochemistry

formula C39H76NO8P, charge 0; SMILES CCCCCCCC/C=C\CCCCCCCC(=O)OC[C@H](COP(=O)([O-])OCC[NH3+])OC(=O)CCCCCCCCCCCCCCC; InChIKey DVXMEPWDARXHCX-OTMQOFQLSA-N

Synonyms: 1-(9Z)-octadecenoyl-2-hexadecanoyl-sn-glycero-3-phosphoethanolamine zwitterion; 2-azaniumylethyl (2R)-2-(hexadecanoyloxy)-3-[(9Z)-octadec-9-enoyloxy]propyl phosphate; 2-azaniumylethyl (2R)-3-[(9Z)-octadec-9-enoyloxy]-2-(palmitoyloxy)propyl phosphate

ChEBI 78813

Formed in:
- Palmitoyl-CoA + 1-(9Z-octadecenoyl)-sn-glycero-3-phosphoethanolamine <=> CoA + 1-(9Z-octadecenoyl)-2-hexadecanoyl-sn-glycero-3-phosphoethanolamine (rxn51511)
Consumed in:
- 1,2-diolein + 1-(9Z-octadecenoyl)-2-hexadecanoyl-sn-glycero-3-phosphoethanolamine <=> 1-(9Z-octadecenoyl)-sn-glycero-3-phosphoethanolamine + 1,2-di-(9Z)-octadecenoyl-3-hexadecanoyl-sn-glycerol (rxn51880)